IL-15: a central regulator of celiac disease immunopathology
IL-15: a central regulator of celiac disease immunopathology. Valérie Abadie, et al. Immunol Rev. ;260(1):221-234. PMC4066219, F2

IL-15 impacts distinct cell types to mediate its pathogenic effects. (i) In the lamina propria, IL-15 endows mucosal dendritic cells with inflammatory properties in a c-Jun N-terminal kinase (JNK)-dependent manner, and subsequently with the ability to prevent the differentiation of regulatory T cells and to promote inflammatory Th1 cell responses leading to the loss of oral tolerance. (ii) IL-15 renders effector T cells resistant to the suppressive functions of regulatory T cells through a mechanism involving JNK and phosphatidylinositol 3 kinase (PI3K). (iii) IL-15 impacts on intraepithelial lymphocytes by inducing the expression of NKG2D. The synergy between IL-15 and NKG2D cytolytic signaling pathway promotes the binding of the NKG2D-DAP10 complex to distinct adaptor proteins including PI3K whose activation promotes the phosphorylation of the mitogen-activated protein kinases (MAPKs), extracellular signal-regulated kinase (ERK), and JNK. This leads to cPLA2 activation, which in turn critically regulates NKG2D-mediated degranulation and cytolysis, and induces the release of arachidonic acid, a precursor of the pro-inflammatory compounds called leukotrienes. (iv) In patients with refractory sprue, IL-15 leads to the expansion and survival of an abnormal subset of CD3− intraepithelial lymphocytes by activating an anti-apoptotic cascade involving the phosphorylation of Jak3 and STAT5.

Text mining of the figure suggests these Homo sapiens genes: JAK3, CD4, FOXP3
